RHEA:48872: aminoglycoside 2''-phosphotransferase

Enzyme classification: EC 2.7.1.190, aminoglycoside 2''-phosphotransferase
Equation: a gentamycin + GTP = a gentamycin 2''-phosphate + GDP + H(+)
Left side:
- a gentamycin [gentamycin(2+)]: CHEBI:90218; formula C17H28N2O6R6, charge 2; SMILES *C[C@H]1O[C@H](O[C@H]2[C@H](O)[C@@H](O[C@H]3OC[C@@H](*)[C@H](*)[C@H]3O)[C@H]([NH3+])C[C@@H]2[NH3+])[C@H](*)[C@@H](*)[C@@H]1*
- GTP [GTP(4−)]: CHEBI:37565; formula C10H12N5O14P3, charge -4; SMILES Nc1nc2c(ncn2[C@@H]2O[C@H](COP(=O)([O-])OP(=O)([O-])OP(=O)([O-])[O-])[C@@H](O)[C@H]2O)c(=O)[nH]1
Right side:
- a gentamycin 2''-phosphate [gentamycin 2''-phosphate dizwitterion]: CHEBI:90219; formula C17H27N2O9PR6, charge 0; SMILES *C[C@H]1O[C@H](O[C@H]2[C@H](O)[C@@H](O[C@H]3OC[C@@H](*)[C@H](*)[C@H]3OP(=O)([O-])[O-])[C@H]([NH3+])C[C@@H]2[NH3+])[C@H](*)[C@@H](*)[C@@H]1*
- GDP [GDP(3−)]: CHEBI:58189; formula C10H12N5O11P2, charge -3; SMILES Nc1nc2c(ncn2[C@@H]2O[C@H](COP(=O)([O-])OP(=O)([O-])[O-])[C@@H](O)[C@H]2O)c(=O)[nH]1
- H(+) [hydron]: CHEBI:15378; formula H, charge 1; SMILES [H+]
Reaction SMILES (left to right): *C[C@H]1O[C@H](O[C@H]2[C@H](O)[C@@H](O[C@H]3OC[C@@H](*)[C@H](*)[C@H]3O)[C@H]([NH3+])C[C@@H]2[NH3+])[C@H](*)[C@@H](*)[C@@H]1*.NC1=NC2=C(N=CN2[C@@H]2O[C@H](COP(=O)([O-])OP(=O)([O-])OP(=O)([O-])[O-])[C@@H](O)[C@H]2O)C(=O)N1>>*C[C@H]1O[C@H](O[C@H]2[C@H](O)[C@@H](O[C@H]3OC[C@@H](*)[C@H](*)[C@H]3OP(=O)([O-])[O-])[C@H]([NH3+])C[C@@H]2[NH3+])[C@H](*)[C@@H](*)[C@@H]1*.NC1=NC2=C(N=CN2[C@@H]2O[C@H](COP(=O)([O-])OP(=O)([O-])[O-])[C@@H](O)[C@H]2O)C(=O)N1.[H+]
Status: approved, chemically balanced.
Gene Ontology function: GO:0034071 aminoglycoside phosphotransferase activity
Cross-references: KEGG R11229; MetaCyc RXN-16729

Enzymes curated in Swiss-Prot (8 proteins, 8 organisms):
- Enterococcus faecalis (strain ATCC 700802 / V583): aacA-aphD, Bifunctional AAC/APH (P0A0C2; experimental; PMID:23115238)
- Enterococcus faecium (Streptococcus faecium): aacA-aphD, Bifunctional AAC/APH (Q52S23; by similarity)
- Mammaliicoccus sciuri (Staphylococcus sciuri): aacA-aphD, Bifunctional AAC/APH (Q7ATH9; by similarity)
- Staphylococcus aureus: aacA-aphD, Bifunctional AAC/APH (P0A0C1; by similarity)
- Staphylococcus aureus (strain Mu50 / ATCC 700699): aacA-aphD, Bifunctional AAC/APH (P0A0C0; by similarity)
- Staphylococcus epidermidis (strain ATCC 35984 / DSM 28319 / BCRC 17069 / CCUG 31568 / BM 3577 / RP62A): aacA-aphD, Bifunctional AAC/APH (Q5HMP3; by similarity)
- Staphylococcus haemolyticus (strain JCSC1435): aacA-aphD, Bifunctional AAC/APH (Q4L605; by similarity)
- Staphylococcus warneri: aacA-aphD, Bifunctional AAC/APH (Q7ATH7; by similarity)

Literature: PMID:23115238, PMID:3015884
